Organism: Pseudomonas aeruginosa PAO1
Location: Unknown
General function: regulation of transcription, DNA-templated
Specific function: sequence-specific DNA binding transcription factor activity, double-stranded DNA binding

## Gene Ontology
Function: sequence-specific DNA binding transcription factor activity; double-stranded DNA binding
Process: regulation of transcription, DNA-templated

Protein: IscR (iscR, PA3815)